Reaction: 4-(trimethylamino)butanoate [side 1] = 4-(trimethylamino)butanoate [side 2]
Mass and charge balanced. Transport between compartments.
Compounds:
- 4-(trimethylamino)butanoate (MNXM738927; chebi:16244), C7H15NO2, charge 0, SMILES C[N+](C)(C)CCCC(=O)[O-]

The same reaction in each source database:
- BiGG: 4-Trimethylammoniobutanoate [model boundary] = 4-Trimethylammoniobutanoate [extracellular]
- MetaCyc: gamma-butyrobetaine [outside] => gamma-butyrobetaine [inside]
- Rhea: 4-(trimethylamino)butanoate(in) = 4-(trimethylamino)butanoate(out)
- ModelSEED: gamma-butyrobetaine [inside] = gamma-butyrobetaine [outside]

Names: Exchange of 4- (Trimethylammonio)Butanoate; gamma-butyrobetaine transport via diffusion (extracellular to periplasm); GBBTNtex; gamma-butyrobetaine transport via diffusion

Source identifiers: BiGG EX_4tmeabutn_e, MetaCyc TRANS-RXN-497, Rhea 32835, ModelSEED rxn08595
MetaNetX MNXR144957
